# Nrsn1-Tmed10 complex
Organism: Mus musculus
Source: CORUM 5.0

Subunits:
- Nrsn1
- Tmed10